Pathway figure: Biosynthetic pathway of isoprenoids produced by recombinant microorganisms
Paper: Development of bio-based fine chemical production through synthetic bioengineering. Kiyotaka Y Hara, et al. Microb Cell Fact. 2014;13:173. PMC4302092, F2
Automatic matches of the figure's words to Homo sapiens gene names (unchecked): INPP5E

Caption: Biosynthetic pathway of isoprenoids produced by recombinant microorganisms. Abbreviations: DXP, 1-deoxy-D-xylulose-5-phosphate; MEP, 2-C-methyl-D-erythritol-4-phosphate; HMBPP, hydroxymethylbutenyl-4-diphosphate; IPP, isopentenyl diphosphate; DMAPP, dimethylallyl diphosphate; GPP, geranyl diphosphate; FPP, farnesyl diphosphate; GGPP, geranylgeranyl diphosphate; HMG-CoA, 3-hydroxy-3-methylglutaryl-CoA.
